AKR1C3: pathway-derived functional interactions
Reactome functional interaction network. Organism: Homo sapiens.

AKR1C3 acts on [catalysis] RBP2.
AKR1C3 is acted on by [expression control] HDAC2, JUND, MYC, POU2F1.